Yindan Xinnaotong
Mus musculus, Comparative Toxicogenomics Database, MeSH C000728638

Yindan Xinnaotong results in increased expression of protein:
- Bdnf, Vegfa (PMID 40819643)

Yindan Xinnaotong results in increased phosphorylation of protein:
- Creb1 (PMID 40819643)
